An update on genetic basis of generalized pustular psoriasis (Review)
An update on genetic basis of generalized pustular psoriasis (Review). Jiahong Zhou, et al. Int J Mol Med. 2021 Jun;47(6):118. PMC8083806, F2

Pathways and processes of inflammatory responses induced by IL36RN, CARD14, AP1S3 and MPO genes. Loss-of-function mutations in both IL36RN and MPO genes cause upregulation of IL-36 signaling, the former result in the inability of IL-36Ra to antagonize and limit the pro-inflammatory effects of IL-36, the latter upregulate the activity of NE, CTSG and PR3, three serine proteases that cleave IL-36 precursors into pro-inflammatory forms. Upregulated IL-36 signaling further activates the downstream pro-inflammatory NF-κB and MAPK pathways by binding to IL-36 receptor, further leading to secretion of chemokines/cytokines, IL-36, IL-1, IL-8, CXCL1, CXCL2, CXCL8, CXCL20, from the keratinocyte and resulting in the activation of neutrophils, T cells and dendritic cells. Secretion of cytokines also promotes neutrophil-rich, cytokines induction, thereby amplifying the pro-inflammatory responses in the skin by two inflammatory-related proteins STEAP1 and STEAP4, ultimately forming a vicious cycle of enhancing inflammation. In addition, CARD14 gain-of-function mutations and AP1S3 loss-of-function mutations hyperactivate NF-κB pathway and are involved in the processes of inflammatory responses. Red or black arrows, secretion or activation; ┴, inhibition; MyD88, myeloid differentiation primary response 88; NF-κB, nuclear factor-κB; MAPK, mitogen-activated protein kinase; LOFM, loss-of-function mutations; GOFM, gain-of-function mutations; STEAP1, six-transmembrane epithelial antigens of prostate 1; STEAP4, six-transmembrane epithelial antigens of prostate 4.

Possible Homo sapiens genes, matched automatically to the figure's text: MPO, CTSG, IL36RN, CARD14, MYD88, AP1S3, CXCL2, CXCL1, STEAP4, TNF
